TRNA modification in Proteus mirabilis (strain HI4320)

Class: tRNA modification

Member: Sulfur carrier protein TusA, gene tusA (PMI3597), UniProt B4EWZ6
  Location: Cytoplasm
  Function: Sulfur carrier protein involved in sulfur trafficking in the cell. Part of a sulfur-relay system required for 2-thiolation during synthesis of 2-thiouridine of the modified wobble base 5-methylaminomethyl-2-thiouridine (mnm(5)s(2)U) in tRNA. Interacts with IscS and stimulates its cysteine desulfurase activity. Accepts an activated sulfur from IscS, which is then transferred to TusD, and thus determines the direction of sulfur flow from IscS to 2-thiouridine formation. Also appears to be involved in sulfur transfer for the biosynthesis of molybdopterin.
  Evidence for the pathway: by sequence model
